Organism: Mus musculus

Ligands in cell-cell communication lists:
1. App (Amyloid-beta precursor protein): listed by ConnectomeDB2025, LIANA mouse consensus; inferred from the human pair; PMID 19126676
2. Pcsk9 (Proprotein convertase subtilisin/kexin type 9): listed by CellTalkDB, LIANA mouse consensus; PMID 26085104
3. Adam17 (Disintegrin and metalloproteinase domain-containing protein 17): listed by CellTalkDB; PMID 20139073
4. H2-D1 (H-2 class I histocompatibility antigen, D-B alpha chain): listed by Baccin 2020; membrane ligand; curators' verdict: incorrect; PMID 19184004
5. H2-K1 (H-2 class I histocompatibility antigen, K-B alpha chain): listed by LIANA mouse consensus

Receptor: Aplp2
Protein name: Amyloid beta precursor like protein 2